IgA production signaling pathway
Transcriptome Analysis of the Cecal Tonsil of Jingxing Yellow Chickens Revealed the Mechanism of Differential Resistance to Salmonella. Fei Wang, et al. Genes (Basel). 2019 Dec;10(12):979. PMC6947646, Figure 5

IgA production signaling pathway. The DEGs identified in this research are highlighted in purple.
